a mycofactocinol (cpd44339) in ModelSEED biochemistry

formula C19H26NO8R, charge 0; SMILES *O[C@H]1[C@H](O)[C@@H](O)[C@H](Oc2ccc(CC3NC(=O)C(O)C3(C)C)cc2)O[C@@H]1CO

Synonyms: MFT-nH2; a reduced MFT; a reduced mycofactocin

MetaCyc Mycofactocinols

Formed in:
- (4R,6R)-cis-Carveol + a mycofactocinone <=> Carvol + a mycofactocinol (rxn57146)
- (-)-trans-Carveol + a mycofactocinone <=> Carvol + a mycofactocinol (rxn57304)
- (+)-trans-Carveol + a mycofactocinone <=> (+)-(S)-Carvone + a mycofactocinol (rxn57306)
- Ethanol + a mycofactocinone <=> Acetaldehyde + a mycofactocinol (rxn57390)
- (1R,2R,4S)-Limonene-1,2-diol + a mycofactocinone <=> (1R,4S)-1-Hydroxy-2-oxolimonene + a mycofactocinol (rxn58242)
- (4S,6S)-cis-Carveol + a mycofactocinone <=> (+)-(S)-Carvone + a mycofactocinol (rxn59046)
- H2O + Formaldehyde + a mycofactocinone <=> Formate + H+ + a mycofactocinol (rxn60260)
- Methanol + a mycofactocinone <=> Formaldehyde + a mycofactocinol (rxn60297)
- Limonene-1,2-diol + a mycofactocinone <=> (1S,4R)-1-Hydroxy-2-oxolimonene + a mycofactocinol (rxn60559)